MNXR130069: aldose reductase

Reaction: 4-hydroxynon-2-enal (MNXM1371960) + H(+) (MNXM1) + NADPH (MNXM738702) = 4-Hydroxynonenol (MNXM166392) + NADP(+) (MNXM5)
Mass and charge balanced.
Compounds:
- 4-hydroxynon-2-enal (MNXM1371960; chebi:32585), C9H16O2, charge 0, SMILES CCCCCC(O)C=CC=O
- H(+) (MNXM1; mnx:PROTON), H, charge 1, SMILES [H+]
- NADPH (MNXM738702; chebi:57783), C21H26N7O17P3, charge -4, SMILES NC(=O)C1=CN([C@@H]2O[C@H](COP(=O)([O-])OP(=O)([O-])OC[C@H]3O[C@@H](N4C=NC5=C4N=CN=C5N)[C@H](OP(=O)([O-])[O-])[C@@H]3O)[C@@H](O)[C@H]2O)C=CC1
- 4-Hydroxynonenol (MNXM166392; sabiorkM:25848), C9H18O2, charge 0, SMILES CCCCCC(O)C/C=C/O
- NADP(+) (MNXM5; chebi:58349), C21H25N7O17P3, charge -3, SMILES NC(=O)C1=CC=C[N+]([C@@H]2O[C@H](COP(=O)([O-])OP(=O)([O-])OC[C@H]3O[C@@H](N4C=NC5=C4N=CN=C5N)[C@H](OP(=O)([O-])[O-])[C@@H]3O)[C@@H](O)[C@H]2O)=C1
EC numbers: 1.1.1; 1.1.1.21 (aldose reductase)

The same reaction in each source database:
- SABIO-RK 10817: H+ + NADPH + 4-Hydroxy-2-nonenal = NADP+ + 4-Hydroxynonenol
